Trp-Tryptophanyl-Carrier-Proteins (cpd36577) in ModelSEED biochemistry

formula C25H37N5O9PR2S, charge 1; SMILES *[NH2+][C@@H](COP(=O)([O-])OCC(C)(C)[C@@H](O)C(=O)NCCC(=O)NCCSC(=O)[C@@H]([NH3+])Cc1c[nH]c2ccccc12)C(*)=O

Synonyms: O-[S-(L-tryptophyl)pantetheine-4'-phosphoryl]-L-serine residue; an L-tryptophyl-[L-tryptophyl-carrier protein]

MetaCyc Trp-Tryptophanyl-Carrier-Proteins; ChEBI 144956

Formed in:
- ATP + L-Tryptophan + ACP <=> PPi + AMP + Trp-Tryptophanyl-Carrier-Proteins (rxn44342, EC 6.2.1.af)
- ACP + (L-tryptophanyl)adenylate <=> AMP + H+ + Trp-Tryptophanyl-Carrier-Proteins (rxn47899)
Consumed in:
- NADPH + O2 + H+ + Trp-Tryptophanyl-Carrier-Proteins <=> H2O + NADP + Beta-hydroxy-Trp-Tryptophanyl-CP (rxn42888)
- NADPH + Peptidyl-Carrier-Protein-L-proline + Trp-Tryptophanyl-Carrier-Proteins <=> H2O + NADP + H+ + 2 ACP + (S)-3-(indol-3-ylmethyl)-6,7,8,8a-tetrahydropyrrolo[1,2-a]pyrazin-1-one (rxn57928)
- Peptidyl-Carrier-Protein-L-proline + Trp-Tryptophanyl-Carrier-Proteins <=> 2 H+ + 2 ACP + Brevianamide F (rxn58126)